Reaction: H2O + 4-Nitrophenyl-alpha-L-arabinofuranoside <-> p-Nitrophenol + alpha-L-Arabinofuranose (SABIO-RK)
MetaNetX Reaction: MNXR133689

Arabidopsis thaliana: alpha-N-arabinofuranosidase (EC 3.2.1.55), BXL1 (Q9FGY1). Source: Purification and characterization of enzymes exhibiting beta-D-xylosidase activities in stem tissues of Arabidopsis (PMID 15181203).
  - 4-Nitrophenyl-alpha-L-arabinofuranoside + H2O => alpha-L-Arabinofuranose + p-Nitrophenol; tissue stem
  values for wildtype XYL1, pH 5.0, 37.0 °C: kcat/Km(4-Nitrophenyl-alpha-L-arabinofuranoside) 3450 M^-1 s^-1
Aspergillus kawachi: alpha-N-arabinofuranosidase (EC 3.2.1.55), abfB (Q8NK89), abfA (Q8NK90). Source: Mutational analysis of N-glycosylation recognition sites on the biochemical properties of Aspergillus kawachii alpha-L-arabinofuranosidase 54 (PMID 16784813).
  - 4-Nitrophenyl-alpha-L-arabinofuranoside + H2O => p-Nitrophenol + alpha-L-Arabinofuranose
  - H2O + 4-Nitrophenyl-alpha-L-arabinofuranoside => p-Nitrophenol + alpha-L-Arabinofuranose
  values for wildtype, pH 4.0, 37.0 °C: Km(4-Nitrophenyl-alpha-L-arabinofuranoside) 0.00104 M, kcat(4-Nitrophenyl-alpha-L-arabinofuranoside) 990 s^-1, kcat/Km(4-Nitrophenyl-alpha-L-arabinofuranoside) 9.56e+05 M^-1 s^-1
  values for mutant N83Q, pH 4.0, 37.0 °C: Km(4-Nitrophenyl-alpha-L-arabinofuranoside) 0.00107 M, kcat(4-Nitrophenyl-alpha-L-arabinofuranoside) 898 s^-1, kcat/Km(4-Nitrophenyl-alpha-L-arabinofuranoside) 8.47e+05 M^-1 s^-1
  values for mutant N202Q, pH 4.0, 37.0 °C: Km(4-Nitrophenyl-alpha-L-arabinofuranoside) 0.00086 M, kcat(4-Nitrophenyl-alpha-L-arabinofuranoside) 755 s^-1, kcat/Km(4-Nitrophenyl-alpha-L-arabinofuranoside) 8.73e+05 M^-1 s^-1
  values for mutant N83Q/N202Q, pH 4.0, 37.0 °C: Km(4-Nitrophenyl-alpha-L-arabinofuranoside) 0.00069 M, kcat(4-Nitrophenyl-alpha-L-arabinofuranoside) 694 s^-1, kcat/Km(4-Nitrophenyl-alpha-L-arabinofuranoside) 1.019e+06 M^-1 s^-1
Aspergillus kawachi: alpha-N-arabinofuranosidase (EC 3.2.1.55), abfA (Q8NK90), abfB (Q8NK89). Source: Mutational analysis of N-glycosylation recognition sites on the biochemical properties of Aspergillus kawachii alpha-L-arabinofuranosidase 54 (PMID 16784813).
  - H2O + 4-Nitrophenyl-alpha-L-arabinofuranoside => alpha-L-Arabinofuranose + p-Nitrophenol; rate law Michaelis-Menten; recombinant; pH 4, 37 °C; kcat 990 ± 14 s^-1, Km(4-Nitrophenyl-alpha-L-arabinofuranoside) 0.00104 ± 2e-05 M, kcat/Km(4-Nitrophenyl-alpha-L-arabinofuranoside) 9.56e+05 ± 5000 M^-1 s^-1, Vmax 1.533e-05 ± 1.667e-07 mol s^-1 g^-1
  - H2O + 4-Nitrophenyl-alpha-L-arabinofuranoside => p-Nitrophenol + alpha-L-Arabinofuranose
Bacillus pumilus: alpha-N-arabinofuranosidase (EC 3.2.1.55), Q2MJP5. Source: Purification and characterization of an extracellular alpha-L-arabinosidase from a novel isolate Bacillus pumilus ARA and its over-expression in Escherichia coli (PMID 18071642).
  - H2O + 4-Nitrophenyl-alpha-L-arabinofuranoside => alpha-L-Arabinofuranose + p-Nitrophenol; rate law Michaelis-Menten; recombinant; pH 6.4, 60 °C; Vmax 0.004 M s^-1 g^-1, Km(4-Nitrophenyl-alpha-L-arabinofuranoside) 0.00105 M, concentration(4-Nitrophenyl-alpha-L-arabinofuranoside) 0.0004 to 0.004 M
Bacillus subtilis: alpha-N-arabinofuranosidase (EC 3.2.1.55), abfA (P94531). Source: Two distinct arabinofuranosidases contribute to arabino-oligosaccharide degradation in Bacillus subtilis (PMID 18757805).
  - H2O + 4-Nitrophenyl-alpha-L-arabinofuranoside => p-Nitrophenol + alpha-L-Arabinofuranose; recombinant; pH 6.6, 37 °C; Km(4-Nitrophenyl-alpha-L-arabinofuranoside) 0.00049 ± 7e-05 M, Vmax 0.005283 katal g^-1, kcat 306 ± 14 s^-1, concentration(4-Nitrophenyl-alpha-L-arabinofuranoside) 0.0004 M, kcat/Km(4-Nitrophenyl-alpha-L-arabinofuranoside) 6.14e+05 M^-1 s^-1
Bacillus subtilis: alpha-N-arabinofuranosidase (EC 3.2.1.55), abf2 (P94552). Source: Two distinct arabinofuranosidases contribute to arabino-oligosaccharide degradation in Bacillus subtilis (PMID 18757805).
  - H2O + 4-Nitrophenyl-alpha-L-arabinofuranoside => alpha-L-Arabinofuranose + p-Nitrophenol; recombinant; pH 6.6, 37 °C; Km(4-Nitrophenyl-alpha-L-arabinofuranoside) 0.00042 ± 6e-05 M, kcat/Km(4-Nitrophenyl-alpha-L-arabinofuranoside) 7.01e+05 M^-1 s^-1, concentration(4-Nitrophenyl-alpha-L-arabinofuranoside) 0.0004 M, kcat 295 ± 19 s^-1, Vmax 0.005183 katal g^-1
Bacteroides ovatus: alpha-N-arabinofuranosidase (EC 3.2.1.55), BACOVA_02654 (A7LXT8). Source: A discrete genetic locus confers xyloglucan metabolism in select human gut Bacteroidetes (PMID 24463512).
  - 4-Nitrophenyl-alpha-L-arabinofuranoside + H2O => alpha-L-Arabinofuranose + p-Nitrophenol; rate law Michaelis-Menten; recombinant; pH 6, 37 °C; kcat/Km(4-Nitrophenyl-alpha-L-arabinofuranoside) 81 M^-1 s^-1, concentration(4-Nitrophenyl-alpha-L-arabinofuranoside) 0 to 0.0025 M, Km(4-Nitrophenyl-alpha-L-arabinofuranoside) 0.00071 ± 3e-05 M, kcat 0.057 ± 0.001 s^-1, concentration(unknown compound) 2e-07 to 2e-06 M
  - 4-Nitrophenyl-alpha-L-arabinofuranoside + H2O => p-Nitrophenol + alpha-L-Arabinofuranose; rate law Michaelis-Menten; recombinant; pH 6, 37 °C; concentration(unknown compound) 2e-07 to 2e-06 M, kcat 0.057 ± 0.001 s^-1, concentration(4-Nitrophenyl-alpha-L-arabinofuranoside) 0 to 0.016 M, Km(4-Nitrophenyl-alpha-L-arabinofuranoside) 0.00071 ± 3e-05 M, kcat/Km(4-Nitrophenyl-alpha-L-arabinofuranoside) 81 M^-1 s^-1
Bifidobacterium longum: alpha-N-arabinofuranosidase (EC 3.2.1.55), abfB (Q841V6). Source: Purification and functional characterization of a novel alpha-L-arabinofuranosidase from Bifidobacterium longum B667 (PMID 12957891).
  - H2O + 4-Nitrophenyl-alpha-L-arabinofuranoside => p-Nitrophenol + alpha-L-Arabinofuranose; rate law Michaelis-Menten; recombinant; pH 6, 45 °C; Vmax 0.00695 katal g^-1, Km(4-Nitrophenyl-alpha-L-arabinofuranoside) 0.000295 M, concentration(4-Nitrophenyl-alpha-L-arabinofuranoside) 1e-05 to 0.004 M
Hordeum vulgare: alpha-N-arabinofuranosidase (EC 3.2.1.55), Q9ATV8. Source: Barley arabinoxylan arabinofuranohydrolases: purification, characterization and determination of primary structures from cDNA clones (PMID 11336650).
  - H2O + 4-Nitrophenyl-alpha-L-arabinofuranoside => alpha-L-Arabinofuranose + p-Nitrophenol; rate law Michaelis-Menten; pH 4.3, 37 °C; kcat 15 s^-1, Km(4-Nitrophenyl-alpha-L-arabinofuranoside) 0.00077 M, kcat/Km(4-Nitrophenyl-alpha-L-arabinofuranoside) 1.95e+04 M^-1 s^-1
Medicago sativa: alpha-N-arabinofuranosidase (EC 3.2.1.55), Xyl1 (A5JTQ2). Source: Molecular cloning of a bifunctional beta-xylosidase/alpha-L-arabinosidase from alfalfa roots: heterologous expression in Medicago truncatula and substrate specificity of the purified enzyme (PMID 17615411).
  - 4-Nitrophenyl-alpha-L-arabinofuranoside + H2O => p-Nitrophenol + L-Arabinofuranose; tissue root; rate law Michaelis-Menten; recombinant; pH 5, 37 °C; kcat/Km(4-Nitrophenyl-alpha-L-arabinofuranoside) 5000 M^-1 s^-1, kcat 4.7 s^-1, concentration(4-Nitrophenyl-alpha-L-arabinofuranoside) 0.0001 to 0.004 M, Km(4-Nitrophenyl-alpha-L-arabinofuranoside) 0.00094 M
Thermobifida fusca: alpha-N-arabinofuranosidase (EC 3.2.1.55). Source: Purification and Cooperative Activity of Enzymes Constituting the Xylan-Degrading System of Thermomonospora fusca (PMID 16348531).
  - H2O + 4-Nitrophenyl-alpha-L-arabinofuranoside => alpha-L-Arabinofuranose + p-Nitrophenol; pH 6, 50 °C; concentration(4-Nitrophenyl-alpha-L-arabinofuranoside) 5e-05 to 0.001 M, Km(4-Nitrophenyl-alpha-L-arabinofuranoside) 0.0001 M
  - H2O + 4-Nitrophenyl-alpha-L-arabinofuranoside => p-Nitrophenol + alpha-L-Arabinofuranose; inhibited by Arabinose; rate law Competitive inhibition; pH 6, 50 °C; concentration(4-Nitrophenyl-alpha-L-arabinofuranoside) 5e-05 to 0.001 M, concentration(Arabinose) 0.05 to 0.09 M, Ki(Arabinose) 0.0332 M